GINsim logical model, repository ACheccoli/ICD_model: CD4_Tcells


Species
- CD28: levels 0-1
- TCR_II: levels 0-1
- CD4_Act_proliferation: levels 0-1
- CD4: levels 0-1; fixed
- IL2R: levels 0-1
- IL1BR: levels 0-1
- IL4R: levels 0-1
- IL6R: levels 0-1
- IL12R: levels 0-1
- TGFbR: levels 0-1
- IFNgR: levels 0-1
- Th1: levels 0-1
- Th2: levels 0-1
- Th17: levels 0-1
- Treg: levels 0-1
- Ca_NFAT: levels 0-1
- Tbet: levels 0-1. T-box transcription factor TBX21   cell fate specification Source: GO_Central cellular response to organic substance Source: MGI heart looping Source: GO_Central lymphocyte migration Source: UniProtKB negative regulation of interleukin-2 production Source: UniProtKB negative regulation of T-helper 17 cell differentiation Source: UniProtKB negative regulation of T-helper 17 cell lineage commitment Source: UniProtKB negative regulation of T-helper 2 cell cytokine production Source: UniProtKB negative regulation of transcription, DNA-templated Source: UniProtKB negative regulation of transcriptio
- FOXP3: levels 0-1. down-regulation of cytokine biosynthetic process 	exact negative regulation of cytokine anabolism 	exact inhibition of cytokine biosynthetic process 	narrow  GO - Biological Process negative regulation of cytokine biosynthetic process 	narrow downregulation of cytokine biosynthetic process 	exact negative regulation of cytokine synthesis 	exact down regulation of cytokine biosynthetic process 	exact negative regulation of cytokine secretion 	narrow negative regulation of cytokine biosynthesis 	exact negative regulation of cytokine formation 	exact inhibition of cytokine production 	narrow down
- IL2: levels 0-1
- IL27R: levels 0-1
- IL4: levels 0-1
- IL6: levels 0-1
- IL12: levels 0-1
- IL1B: levels 0-1
- TGFb: levels 0-1
- IFNg: levels 0-1
- IL27: levels 0-1
- PD1: levels 0-1

Logical rules
- TCR_II: level 1 if CD4 and CD28; otherwise 0
   inputs: CD4 (activates), CD28 (activates), PD1 (inhibits)
- IL2R: level 1 if IL2; otherwise 0
   inputs: IL2 (activates)
- IL1BR: level 1 if IL1B; otherwise 0
   inputs: IL1B (activates)
- IL4R: level 1 if IL4; otherwise 0
   inputs: IL4 (activates)
- IL6R: level 1 if IL6; otherwise 0
   inputs: IL6 (activates)
- IL12R: level 1 if IL12; otherwise 0
   inputs: IL12 (activates)
- TGFbR: level 1 if TGFb; otherwise 0
   inputs: TGFb (activates)
- IFNgR: level 1 if IFNg; otherwise 0
   inputs: IFNg (activates)
- Th1: level 1 if (CD4 and CD28 and TCR_II and IL12R and Ca_NFAT and Tbet and not (Th2 or Th17 or Treg)) or Th1; otherwise 0
   inputs: CD4 (activates), Tbet (activates), CD28 (activates), Th17 (inhibits), Treg (inhibits), IL2R (activates), TCR_II (activates), Th1 (activates), IL12R (activates), Th2 (inhibits), Ca_NFAT (activates)
- Th2: level 1 if (CD4 and CD28 and TCR_II and (IL4R or IL2R) and not (Th1 or Th17 or Treg)) or Th2; otherwise 0
   inputs: CD4 (activates), Tbet (inhibits), CD28 (activates), IL4R (activates), Th17 (inhibits), Treg (inhibits), IL2R (activates), TCR_II (activates), Th1 (inhibits), Th2 (activates)
- Th17: otherwise 0
   inputs: CD4 (activates), Tbet (inhibits), IL6R (activates), IL1BR (activates), TGFbR (activates), Th17 (activates), Treg (inhibits), Th1 (inhibits)
- Treg: otherwise 0
   inputs: CD4 (activates), IL27R (activates), Treg (activates), IFNgR (activates), FOXP3 (activates), Th1 (inhibits)
- IL2: level 1 if Tbet; otherwise 0
   inputs: Tbet (inhibits)
- IL27R: level 1 if IL27; otherwise 0
   inputs: IL27 (activates)
- IL4: otherwise 0
   inputs: Tbet (inhibits)